Roles of DDR1 in tumor immunology
Discoidin Domain Receptors in Tumor Biology and Immunology: Progression and Challenge. Heng Zhang, et al. Biomolecules. 2025 Jun;15(6). PMC12190939, F2

The roles of DDR1 in tumor immunology. The extracellular domain of DDR1 promotes the ordered alignment of collagen fibers upon binding, thereby forming a physical barrier that impedes CD8+ T-cell infiltration. Collagen-activated DDR1 upregulates CXCL5 expression via the DDR1/PKCθ/SYK/NF-κB signaling pathway, subsequently driving the formation of neutrophil NETs

Text mining of the figure suggests these Homo sapiens genes: DDR1, CXCL5, SYK
